# Salmonella infection
KEGG reference pathway map05132
Class: Human Diseases > Infectious disease: bacterial

Salmonella infection usually presents as a self-limiting gastroenteritis or the more severe typhoid fever and bacteremia. The common disease-causing Salmonella species in human is a single species, Salmonella enterica, which has numerous serovars. Following intestinal colonization Salmonella inject effector proteins into the host cells using a type III secretion system (T3SS), T3SS1. Then a small group of effector proteins induce rearrangement of the actin cytoskeleton resulting in membrane ruffles and rapid internalization of the bacteria.The T3SS2 is responsible for translocating effector proteins that direct Salmonella-containing vacuole (SCV) maturation. The majority of the bacteria are known to survive and replicate in SCV.

Interactions and regulation
* Key: -> activation, -| inhibition, => induced expression, =| repressed expression, --- binding, -+- dissociation, ..> indirect effect, -/- lost interaction, ... state change.
* ipgD -> RAB5A/RAB5B/RAB5C (indirect effect)
* RAB5A/RAB5B/RAB5C --- PIK3C3
* sifA --- the complex of PLEKHM1 + RAB7A/RAB7B + VPS11 group (VPS11, VPS16, VPS18, VPS33A, VPS39, VPS41)
* sopD2 -| RAB7A/RAB7B
* RAB7A/RAB7B --- RILP
* RILP --- the complex of DYNC1H group (DYNC1H, DYNC2H, DYNC1I, DYNC1LI, DYNC2LI, DYNLL, DYNLRB, DYNLT1_3) + DCTN1 group (DCTN1, DCTN2, DCTN3, DCTN4, DCTN5, DCTN6, ACTR1, ACTR10)
* the complex of DYNC1H group + DCTN1 group --- the complex of TUBA + TUBB
* RAB7A/RAB7B --- FYCO1
* FYCO1 --- KIF5/KLC
* KIF5/KLC --- the complex of TUBA + TUBB
* the complex of subB + ptxA + cdtB -> PODXL; PTPRC
* ARL8 --- PLEKHM2
* PLEKHM2 -> KIF5/KLC
* sifA --- PLEKHM2
* pipB2 --- KIF5/KLC
* RHOA -> sseJ
* ACBD3 --- sseF; sseG
* sipC --- ACTB_G1
* sipC -> EXOC7
* the complex of EXOC7 + EXOC2 + EXOC5 --- EXOC4
* PLEKHM2 -| RAB9A/RAB9B
* RAB9A/RAB9B -> M6PR (indirect effect)
* RAB9A/RAB9B --- GCC2
* GCC2 --- STX10
* sspH2 --- PFN; FLNA
* FLNA -> ACTB_G1 (indirect effect)
* PFN -> ACTB_G1 (indirect effect)
* sseI --- FLNA
* spvB -| ACTB_G1
* sipA --- ACTB_G1
* ipgD -> the complex of ANXA2 + S100A10; RHOJ; RHOA; CDC42; PIK3CA_B_D/PIK3CG/PIK3C2 (indirect effect)
* ipgD -> ARHGEF26
* the complex of ANXA2 + S100A10 --- AHNAK
* AHNAK --- ACTB_G1
* ARHGEF26 -> RHOG
* RHOG -> ELMO1/ELMO2
* CDC42 -> NOD1; PAK1/PAK3 (indirect effect)
* PAK1/PAK3 -> MYO6; RAF1 (phosphorylation)
* MYO6 -> PIK3CA_B_D/PIK3CG/PIK3C2 (indirect effect)
* PIK3CA_B_D/PIK3CG/PIK3C2 is linked to CYTH via Phosphatidylinositol-3,4,5-trisphosphate
* PIK3CA_B_D/PIK3CG/PIK3C2 is linked to SNX9_18_33 via 1-Phosphatidyl-1D-myo-inositol 3,4-bisphosphate
* SNX9_18_33 -> WASL; DNM2 (indirect effect)
* CYTH -> ARF6
* ARF6 -> ARF1_2
* ARF1_2 -> the complex of WASF3 + ABI1 + C3ORF10 + NCKAP1 + CYFIP
* the complex of WASF3 + ABI1 + C3ORF10 + NCKAP1 + CYFIP -> ACTR2 group (ACTR2, ACTR3, ARPC5, ARPC4, ARPC3, ARPC1A_B, ARPC2)
* ACTR2 group -> ACTB_G1
* RAF1 -> MAP2K1/MAP2K2 (phosphorylation)
* MAP2K1/MAP2K2 -> ERK (phosphorylation)
* ERK -> FOS/JUN
* FOS/JUN => TNF; IL1B; IL6; IL8
* NOD1 -> RIPK2
* RIPK2 -> the complex of NFKB1 + RELA (indirect effect)
* the complex of NFKB1 + RELA => TNF; IL1B; IL6; IL8
* RHOA -> ROCK2
* RHOA -> NOD1 (indirect effect)
* ROCK2 -> FHOD1; MYL2 group (MYL2, MYL5, MYL7, MYL9, MYL10, MYL12, MYLPF) (phosphorylation)
* sopE -> the complex of ANXA2 + S100A10; RALA (indirect effect)
* sopE -> CDC42; RAC1; RHOG; RHOA
* RALA -> the complex of EXOC2 + EXOC4 + EXOC5
* RAC1 -> NOD1; PAK1/PAK3 (indirect effect)
* RAC1 -> the complex of WASF3 + ABI1 + C3ORF10 + NCKAP1 + CYFIP
* sptP -| CDC42; RAC1
* HSP90A/HSP90B -> RIPK2
* spvD -| CSE1
* CSE1 -> KPNA1/KPNA3_4
* KPNA1/KPNA3_4 -> the complex of NFKB1 + RELA
* pipA -| RELA
* the complex of sspH1 + PKN1 -| the complex of NFKB1 + RELA (indirect effect)
* Lipopolysaccharide -> CD14
* CD14 -> the complex of LY96 + TLR4
* the complex of LY96 + TLR4 -> the complex of MYD88 + TIRAP
* the complex of MYD88 + TIRAP -> IRAK1/IRAK4
* IRAK1/IRAK4 -> TRAF6
* TRAF6 -> the complex of MAP3K7 + MAP3K7IP1/MAP3K7IP2/MAP3K7IP3
* the complex of MAP3K7 + MAP3K7IP1/MAP3K7IP2/MAP3K7IP3 -> the complex of IKBKB + IKBKA + IKBKG; MAP2K3/MAP2K6; MAP2K4/MAP2K7 (phosphorylation)
* the complex of IKBKB + IKBKA + IKBKG -> NFKBIA; RP-S3e (phosphorylation)
* NFKBIA -+- the complex of NFKB1 + RELA
* RP-S3e -> the complex of NFKB1 + RELA
* MAP2K4/MAP2K7 -> JNK (phosphorylation)
* JNK -> FOS/JUN (phosphorylation)
* MAP2K3/MAP2K6 -> ERK; P38 (phosphorylation)
* P38 -> FOS/JUN
* the complex of TLR2 + TLR6 -> the complex of MYD88 + TIRAP
* the complex of MYD88 + TIRAP -> IRAK1/IRAK4
* gogB -| the complex of SKP1 + FBXO22
* the complex of SKP1 + FBXO22 -> NFKBIA (ubiquitination)
* yopJ -| NFKBIA
* fliC -> TLR5
* TLR5 -> MYD88
* MYD88 -> IRAK1/IRAK4
* TLR9 -> MYD88
* HRAS -> RAF1
* elaD -| NFKBIA; RP-S3e
* ipgD -| TRAF6
* ipgD -> RHOB/RHOH
* RHOB/RHOH -> AKT (indirect effect)
* AKT -| CASP3 (indirect effect)
* TRAF6 -| BCL2 (indirect effect)
* TRAF6 -> BAX/BAK (indirect effect)
* BAX/BAK -> CYC (indirect effect)
* yopJ -| MAP2K4/MAP2K7
* yopJ -> CTNNB1
* CTNNB1 -> TCF7 group (TCF7, TCF7L1, TCF7L2, LEF1)
* TCF7 group => MYC
* slrP -| TXN (ubiquitination)
* ospF -| ERK
* TNF -> TNFRSF1A
* TNFRSF1A -> the complex of TRADD + TRAF2 + RIPK1 + BIRC2_3
* the complex of TRADD + TRAF2 + RIPK1 + BIRC2_3 -> the complex of MAP3K7 + MAP3K7IP1/MAP3K7IP2/MAP3K7IP3; FADD
* the complex of TRADD + TRAF2 + RIPK1 + BIRC2_3 -> RIPK3 (phosphorylation)
* FADD -> CASP8
* CASP8 -> CASP3; CASP7
* RIPK3 -> MLKL (phosphorylation)
* RRAS -> AKT (indirect effect)
* TNFSF10 -> TNFRSF10A_B
* TNFRSF10A_B -> FADD
* sseK3 -| TNFRSF1A; TNFRSF10A_B
* sseK1 -| GAPDH; TRADD
* GAPDH -> the complex of TRADD + TRAF2 + RIPK1 + BIRC2_3
* sseK2 -| FADD
* Lipopolysaccharide -> CASP4/CASP5
* CASP4/CASP5 -> GSDMD
* prgJ -> NAIP
* NAIP -> NLRC4
* NLRC4 -> the complex of PYCARD + CASP1
* the complex of PYCARD + CASP1 -> CASP1 (indirect effect)
* CASP1 -> GSDMD; IL18; IL1B
* yscF -> NAIP
* fliC -> NAIP
* ipgD -> AKT (indirect effect)
* AKT -| the complex of PYCARD + CASP1 (indirect effect)
* NLRP3 -> the complex of PYCARD + CASP1
* RAC1 -> CASP1 (indirect effect)
* CASP1 -> CASP1 (indirect effect)
* sipB -> CASP1

Orthologs on the map
* glyceraldehyde 3-phosphate dehydrogenase (phosphorylating) (GAPDH, gapA, K00134) [EC 1.2.1.12]: human GAPDH; budding yeast TDH3, TDH1, TDH2; E. coli gapA
* phosphatidylinositol 3-kinase (PIK3C3, VPS34, K00914) [EC 2.7.1.137]: human PIK3C3; budding yeast VPS34
* phosphatidylinositol-4,5-bisphosphate 3-kinase catalytic subunit alpha/beta/delta (PIK3CA_B_D, K00922) [EC 2.7.1.153]: human PIK3CA, PIK3CB, PIK3CD, PIK3CG
* phosphatidylinositol-4-phosphate 3-kinase (PIK3C2, K00923) [EC 2.7.1.154]: human PIK3C2A, PIK3C2B, PIK3C2G
* caspase 1 (CASP1, K01370) [EC 3.4.22.36]: human CASP1
* catenin beta 1 (CTNNB1, K02105): human CTNNB1
* apoptosis regulator BAX (BAX, K02159): human BAX
* apoptosis regulator Bcl-2 (BCL2, K02161): human BCL2
* caspase 3 (CASP3, K02187) [EC 3.4.22.56]: human CASP3
* FAS-associated death domain protein (FADD, K02373): human FADD
* flagellin (fliC, hag, K02406): E. coli fliC
* nuclear factor NF-kappa-B p105 subunit (NFKB1, K02580): human NFKB1
* transcription factor 7 (TCF7, TCF-1, K02620): human TCF7
* GTPase HRas (HRAS, K02833): human HRAS
* receptor-interacting serine/threonine-protein kinase 1 (RIPK1, RIP1, K02861) [EC 2.7.11.1]: human RIPK1
* small subunit ribosomal protein S3e (RP-S3e, RPS3, K02985): human RPS3; budding yeast RPS3
* S-phase kinase-associated protein 1 (SKP1, CBF3D, K03094): human SKP1; budding yeast SKP1
* tumor necrosis factor superfamily, member 2 (TNF, TNFA, K03156): human TNF
* tumor necrosis factor receptor superfamily member 1A (TNFRSF1A, TNFR1, K03158): human TNFRSF1A
* tumor necrosis factor receptor type 1-associated DEATH domain protein (TRADD, K03171): human TRADD
* TNF receptor-associated factor 2 (TRAF2, K03173) [EC 2.3.2.27]: human TRAF2
* TNF receptor-associated factor 6 (TRAF6, K03175) [EC 2.3.2.27]: human TRAF6
* type III secretion protein F (yscF, sctF, K03221)
* thioredoxin (TXN, trxA, K03671): human TXN2, TXN; budding yeast TRX3, TRX2, TRX1; E. coli trxA
* molecular chaperone HtpG (HSP90A, htpG, K04079): human HSP90AA1, HSP90AB1; budding yeast HSC82, HSP82; E. coli htpG
* RAF proto-oncogene serine/threonine-protein kinase (RAF1, K04366) [EC 2.7.11.1]: human RAF1
* mitogen-activated protein kinase kinase 1 (MAP2K1, MEK1, K04368) [EC 2.7.12.2]: human MAP2K1
* mitogen-activated protein kinase kinase 2 (MAP2K2, MEK2, K04369) [EC 2.7.12.2]: human MAP2K2
* mitogen-activated protein kinase 1/3 (ERK, MAPK1_3, K04371) [EC 2.7.11.24]: human MAPK1, MAPK3; budding yeast FUS3, KSS1
* Myc proto-oncogene protein (MYC, K04377): human MYC
* proto-oncogene protein c-fos (FOS, K04379): human FOS
* monocyte differentiation antigen CD14 (CD14, K04391): human CD14
* Ras-related C3 botulinum toxin substrate 1 (RAC1, K04392): human RAC1
* cell division control protein 42 (CDC42, K04393): human CDC42; budding yeast CDC42
* caspase 4 (CASP4, CASP11, K04394) [EC 3.4.22.57, 3.4.22.64]: human CASP4
* caspase 5 (CASP5, K04395) [EC 3.4.22.58]: human CASP5
* caspase 7 (CASP7, K04397) [EC 3.4.22.60]: human CASP7
* caspase 8 (CASP8, K04398) [EC 3.4.22.61]: human CASP8
* TAK1-binding protein 1 (MAP3K7IP1, TAB1, K04403): human TAB1
* TAK1-binding protein 2 (MAP3K7IP2, TAB2, K04404): human TAB2
* p21-activated kinase 1 (PAK1, K04409) [EC 2.7.11.1]: human PAK1; budding yeast STE20
* mitogen-activated protein kinase kinase kinase 7 (MAP3K7, TAK1, K04427) [EC 2.7.11.25]: human MAP3K7
* mitogen-activated protein kinase kinase 4 (MAP2K4, MKK4, K04430) [EC 2.7.12.2]: human MAP2K4
* mitogen-activated protein kinase kinase 7 (MAP2K7, MKK7, K04431) [EC 2.7.12.2]: human MAP2K7
* mitogen-activated protein kinase kinase 3 (MAP2K3, MKK3, K04432) [EC 2.7.12.2]: human MAP2K3
* mitogen-activated protein kinase kinase 6 (MAP2K6, MKK6, K04433) [EC 2.7.12.2]: human MAP2K6
* filamin-A (FLNA, K04437): human FLNA, FLNB, FLNC
* mitogen-activated protein kinase 8/9/10 (c-Jun N-terminal kinase) (JNK, K04440) [EC 2.7.11.24]: human MAPK8, MAPK9, MAPK10
* p38 MAP kinase (P38, K04441) [EC 2.7.11.24]: human MAPK14, MAPK11, MAPK13, MAPK12; budding yeast HOG1
* transcription factor AP-1 (JUN, K04448): human JUN
* RAC serine/threonine-protein kinase (AKT, K04456) [EC 2.7.11.1]: human AKT3, AKT1, AKT2
* inhibitor of nuclear factor kappa-B kinase subunit alpha (IKBKA, IKKA, K04467) [EC 2.7.11.10]: human CHUK
* transcription factor 7-like 1 (TCF7L1, K04490): human TCF7L1
* transcription factor 7-like 2 (TCF7L2, K04491): human TCF7L2
* lymphoid enhancer-binding factor 1 (LEF1, K04492): human LEF1
* Ras homolog gene family, member A (RHOA, K04513): human RHOA; budding yeast RHO1
* interleukin 1 beta (IL1B, K04519): human IL1B
* dynactin 1 (DCTN1, K04648): human DCTN1; budding yeast NIP100
* tumor necrosis factor ligand superfamily member 10 (TNFSF10, TRAIL, K04721): human TNFSF10
* tumor necrosis factor receptor superfamily member 10A/B (TNFRSF10A_B, TRAILR1_2, K04722): human TNFRSF10D, TNFRSF10C, TNFRSF10B, TNFRSF10A
* myeloid differentiation primary response protein MyD88 (MYD88, K04729): human MYD88
* interleukin-1 receptor-associated kinase 1 (IRAK1, K04730) [EC 2.7.11.1]: human IRAK1
* interleukin-1 receptor-associated kinase 4 (IRAK4, K04733) [EC 2.7.11.1]: human IRAK4
* NF-kappa-B inhibitor alpha (NFKBIA, K04734): human NFKBIA
* transcription factor p65 (RELA, K04735): human RELA
* lymphocyte antigen 96 (LY96, MD-2, K05400): human LY96
* toll-interleukin 1 receptor (TIR) domain-containing adaptor protein (TIRAP, K05403): human TIRAP
* interleukin 6 (IL6, K05405): human IL6
* interleukin 18 (IL18, IL1F4, K05482): human IL18
* actin beta/gamma 1 (ACTB_G1, K05692): human ACTB, ACTG1
* p21-activated kinase 3 (PAK3, MRX30, K05733) [EC 2.7.11.1]: human PAK3
* cytoplasmic FMR1 interacting protein (CYFIP, K05749): human CYFIP1, CYFIP2; budding yeast KRE28
* NCK-associated protein 1 (NCKAP1, NAP125, K05750): human NCKAP1, NCKAP1L
* chromosome 3 open reading frame 10 (C3ORF10, HSPC300, K05752): human BRK1
* actin related protein 2/3 complex, subunit 5 (ARPC5, K05754): human ARPC5, ARPC5L; budding yeast ARC15
* actin related protein 2/3 complex, subunit 4 (ARPC4, K05755): human ARPC4; budding yeast ARC19
* actin related protein 2/3 complex, subunit 3 (ARPC3, K05756): human ARPC3; budding yeast ARC18
* actin related protein 2/3 complex, subunit 1A/1B (ARPC1A_B, K05757): human ARPC1B, ARPC1A; budding yeast ARC40
* actin related protein 2/3 complex, subunit 2 (ARPC2, K05758): human ARPC2; budding yeast ARC35
* profilin (PFN, K05759): human PFN3, PFN4, PFN1, PFN2; budding yeast PFY1
* serine/threonine-protein kinase N1 (PKN1, K06071) [EC 2.7.11.13]: human PKN3, PKN1, PKN2
* WAS protein family, member 3 (WASF3, K06083): human WASF3
* exocyst complex component 4 (EXOC4, SEC8, K06111): human EXOC4; budding yeast SEC8
* receptor-type tyrosine-protein phosphatase C (PTPRC, CD45, K06478) [EC 3.1.3.48]: human PTPRC
* podocalyxin-like (PODXL, K06817): human PODXL
* exocyst complex component 7 (EXOC7, EXO70, K07195): human EXOC7; budding yeast EXO70
* inhibitor of nuclear factor kappa-B kinase subunit beta (IKBKB, IKKB, K07209) [EC 2.7.11.10]: human IKBKB
* inhibitor of nuclear factor kappa-B kinase subunit gamma (IKBKG, IKKG, K07210): human IKBKG
* tubulin alpha (TUBA, K07374): human TUBA1B, TUBA3E, TUBA3D, TUBA8, TUBA4A, TUBA3C, TUBA1A, TUBAL3, TUBA4B, TUBA1C; budding yeast TUB1, TUB3
* tubulin beta (TUBB, K07375): human TUBB3, TUBB4A, TUBB4B, 124908013, 124908015, 124908041, TUBB, TUBB8B, TUBB8, TUBB2B, TUBB2A, TUBB1, TUBB6; budding yeast TUB2
* Ras-related protein R-Ras (RRAS, K07829): human RRAS
* Ras-related protein Ral-A (RALA, K07834): human RALA
* Ras homolog gene family, member B (RHOB, K07856): human RHOB
* Ras homolog gene family, member G (RHOG, K07863): human RHOG
* Ras homolog gene family, member J (RHOJ, TCL, K07864): human RHOJ
* Ras homolog gene family, member H (RHOH, TTF, K07873): human RHOH
* Ras-related protein Rab-5A (RAB5A, K07887): human RAB5A
* Ras-related protein Rab-5B (RAB5B, K07888): human RAB5B; budding yeast YPT52
* Ras-related protein Rab-5C (RAB5C, K07889): human RAB5C
* Ras-related protein Rab-7A (RAB7A, YPT7, K07897) [EC 3.6.5.2]: human RAB7A; budding yeast YPT7
* Ras-related protein Rab-7B (RAB7B, K07898): human RAB7B
* Ras-related protein Rab-9A (RAB9A, RAB9, K07899): human RAB9A
* Ras-related protein Rab-9B (RAB9B, K07900): human RAB9B
* ADP-ribosylation factor 1/2 (ARF1_2, K07937): human ARF1; budding yeast ARF2, ARF1
* ADP-ribosylation factor 6 (ARF6, K07941): human ARF6; budding yeast ARF3
* ADP-ribosylation factor-like protein 8 (ARL8, K07955): human ARL8A, ARL8B
* YopJ protease family (yopJ, K08598)
* nucleotide-binding oligomerization domain-containing protein 1 (NOD1, CARD4, K08727): human NOD1
* cytochrome c (CYC, K08738): human CYCS; budding yeast CYC7, CYC1
* receptor-interacting serine/threonine-protein kinase 2 (RIPK2, K08846) [EC 2.7.11.1]: human RIPK2
* receptor-interacting serine/threonine-protein kinase 3 (RIPK3, K08847) [EC 2.7.11.1]: human RIPK3
* mixed lineage kinase domain-like (MLKL, K08849) [EC 2.7.11.1]: human MLKL
* heat shock protein 90kDa beta (HSP90B, TRA1, K09487): human HSP90B1
* interleukin 8 (IL8, CXCL8, K10030): human CXCL8
* cation-dependent mannose-6-phosphate receptor (M6PR, K10089): human M6PR; budding yeast MRL1
* toll-like receptor 2 (TLR2, CD282, K10159): human TLR2
* toll-like receptor 4 (TLR4, CD284, K10160): human TLR4
* toll-like receptor 9 (TLR9, CD289, K10161): human TLR9
* toll-like receptor 5 (TLR5, K10168): human TLR5
* toll-like receptor 6 (TLR6, CD286, K10169): human TLR6
* F-box protein 22 (FBXO22, K10302): human FBXO22
* myosin regulatory light chain 2 (MYL2, K10351): human MYL2
* myosin VI (MYO6, K10358): human MYO6
* kinesin family member 5 (plus-end-directed kinesin ATPase) (KIF5, K10396) [EC 5.6.1.3]: human KIF5A, KIF5B, KIF5C; budding yeast SMY1
* kinesin light chain (KLC, K10407): human KLC3, KLC1, KLC2, KLC4
* dynein cytoplasmic 1 heavy chain (DYNC1H, K10413): human DYNC1H1; budding yeast DYN1
* dynein cytoplasmic 2 heavy chain (DYNC2H, DNCH2, K10414): human DYNC2H1
* dynein cytoplasmic 1 intermediate chain (DYNC1I, DNCI, K10415): human DYNC1I1, DYNC1I2; budding yeast PAC11
* dynein cytoplasmic 1 light intermediate chain (DYNC1LI, DNCLI, K10416): human DYNC1LI2, DYNC1LI1
* dynein cytoplasmic 2 light intermediate chain (DYNC2LI, K10417): human DYNC2LI1
* dynein light chain LC8-type (DYNLL, K10418): human DYNLL2, DYNLL1; budding yeast DYN2
* dynein light chain roadblock-type (DYNLRB, DNCL2, K10419): human DYNLRB2, DYNLRB1
* dynein light chain Tctex-type 1/3 (DYNLT1_3, K10420): human DYNLT3, DYNLT1
* dynactin 2 (DCTN2, K10424): human DCTN2
* dynactin 3 (DCTN3, K10425): human DCTN3
* dynactin 4 (DCTN4, K10426): human DCTN4
* dynactin 5 (DCTN5, K10427): human DCTN5
* dynactin 6 (DCTN6, K10428): human DCTN6
* cytolethal distending toxin subunit B (cdtB, K11014)
* pertussis toxin subunit 1 (ptxA, artA, K11023) [EC 2.4.2.-]
* engulfment and cell motility protein 1 (ELMO1, CED12, K12366): human ELMO1
* myosin regulatory light chain 5 (MYL5, K12753): human MYL5
* myosin regulatory light chain 7 (MYL7, K12754): human MYL7
* myosin regulatory light chain 9 (MYL9, K12755): human MYL9
* myosin regulatory light chain 10 (MYL10, K12756): human MYL10
* myosin regulatory light chain 12 (MYL12, K12757): human MYL12B, MYL12A
* fast skeletal myosin light chain 2 (MYLPF, K12758): human MYL11
* TAK1-binding protein 3 (MAP3K7IP3, TAB3, K12793): human TAB3
* apoptosis-associated speck-like protein containing a CARD (PYCARD, ASC, K12799): human PYCARD
* NACHT, LRR and PYD domains-containing protein 3 (NLRP3, PYPAF1, K12800): human NLRP3
* NLR family CARD domain-containing protein 4 (NLRC4, CARD12, K12805): human NLRC4
* baculoviral IAP repeat-containing protein 1 (NAIP, BIRC1, K12807): human NAIP
* phosphatidylinositol-4,5-bisphosphate 4-phosphatase (ipgD, sopB, K13085) [EC 3.1.3.78]
* invasin A (sipA, ipaA, K13284)
* invasin B (sipB, ipaB, K13285)
* invasin C (sipC, ipaC, K13286)
* phosphothreonine lyase (ospF, mkaD, K13450) [EC 4.2.3.-]
* secreted effector protein SptP (sptP, K13740)
* guanine nucleotide exchange factor SopE (sopE, K13741)
* Rho guanine nucleotide exchange factor 26 (ARHGEF26, SGEF, K13744): human ARHGEF26
* Rab-interacting lysosomal protein (RILP, K13883): human RILP
* Bcl-2 homologous antagonist/killer (BAK, BAK1, K14021): human BAK1
* E3 ubiquitin-protein ligase SspH1 (sspH1, K15343)
* secreted effector protein SifA (sifA, K15347)
* pleckstrin homology domain-containing family M member 2 (PLEKHM2, SKIP, K15348): human PLEKHM2
* secreted effector protein SseJ (sseJ, K15349)
* secreted effector protein SseF (sseF, K15350)
* secreted effector protein SseG (sseG, K15351)
* secreted effector protein PipB2 (pipB2, K15352)
* E3 ubiquitin-protein ligase SspH2 (sspH2, K15353)
* secreted effector protein SseI (sseI, srfH, K15354)
* salmonella plasmid virulence protein B (spvB, K15366)
* baculoviral IAP repeat-containing protein 2/3 (BIRC2_3, K16060): human BIRC2, BIRC3
* centractin (ACTR1, ARP1, K16575): human ACTR1B, ACTR1A; budding yeast ARP1
* actin-related protein 10 (ACTR10, ARP11, K16576): human ACTR10
* annexin A2 (ANXA2, K17092): human ANXA2
* actin-related protein 2 (ACTR2, ARP2, K17260): human ACTR2; budding yeast ARP2
* protein S100-A10 (S100A10, K17274): human S100A10
* Rho-associated protein kinase 2 (ROCK2, K17388) [EC 2.7.11.39]: human ROCK2
* exocyst complex component 2 (EXOC2, SEC5, K17637): human EXOC2; budding yeast SEC5
* sorting nexin-9/18/33 (SNX9_18_33, K17923): human SNX18, SNX33, SNX9
* deubiquitinase (elaD, sseL, K18015) [EC 3.4.22.-]: E. coli elaD
* exportin-2 (importin alpha re-exporter) (CSE1, CAS, K18423): human CSE1L; budding yeast CSE1
* cytohesin (CYTH, K18441): human CYTH4, CYTH3, CYTH2, CYTH1
* actin-related protein 3 (ACTR3, ARP3, K18584): human ACTR3, ACTR3B, ACTR3C; budding yeast ARP3
* engulfment and cell motility protein 2 (ELMO2, CED12A, K18985): human ELMO2
* subtilase cytotoxin, subunit B (subB, artB, K19298)
* salmonella plasmid virulence protein D (spvD, K19557)
* exocyst complex component 5 (EXOC5, SEC10, K19984): human EXOC5; budding yeast SEC10
* vacuolar protein sorting-associated protein 11 (VPS11, PEP5, K20179): human VPS11; budding yeast PEP5
* vacuolar protein sorting-associated protein 16 (VPS16, K20180): human VPS16; budding yeast VPS16
* vacuolar protein sorting-associated protein 18 (VPS18, PEP3, K20181): human VPS18; budding yeast PEP3
* vacuolar protein sorting-associated protein 33A (VPS33A, K20182): human VPS33A; budding yeast VPS33
* Vam6/Vps39-like protein vacuolar protein sorting-associated protein 39 (VPS39, VAM6, K20183): human VPS39; budding yeast VAM6
* vacuolar protein sorting-associated protein 41 (VPS41, K20184): human VPS41; budding yeast VPS41
* GRIP and coiled-coil domain-containing protein 2 (GCC2, K20282): human GCC2
* gasdermin-D (GSDMD, K20917): human GSDMD
* phosphatidylinositol-4,5-bisphosphate 3-kinase catalytic subunit gamma (PIK3CG, K21289) [EC 2.7.1.153]: human PIK3CG
* FYVE and coiled-coil domain-containing protein 1 (FYCO1, K21954): human FYCO1
* type III secretion system protein (prgJ, K22487)
* pleckstrin homology domain-containing family M member 1 (PLEKHM1, K23282): human PLEKHM1
* dynamin 2 (DNM2, K23484) [EC 3.6.5.5]: human DNM2
* importin subunit alpha-4/3 (KPNA3_4, K23583): human KPNA3, KPNA4
* neural Wiskott-Aldrich syndrome protein (WASL, K23612): human WASL; budding yeast LAS17
* abl interactor 1 (ABI1, K23649): human ABI1
* neuroblast differentiation-associated protein AHNAK (AHNAK, K23934): human AHNAK2, AHNAK
* Golgi resident protein GCP60 (ACBD3, K23935): human ACBD3
* secreted effector protein SopD2 (sopD2, K23936)
* syntaxin 10 (STX10, K23937): human STX10
* FH1/FH2 domain-containing protein 1 (FHOD1, K23938): human FHOD1
* importin subunit alpha-5 (KPNA1, K23940): human KPNA1
* PipA/GogA/GtgA family effector protease (pipA, gogA, K23941)
* Gifsy-1 prophage leucine-rich repeat protein (gogB, K23942)
* type III secretion system effector arginine glycosyltransferase (sseK3, K23943)
* type III secretion system effector arginine glycosyltransferase (sseK1, K23944)
* type III secretion system effector (sseK2, K23945)
* E3 ubiquitin-protein ligase SlrP (slrP, K23946) [EC 2.3.2.27]

Compounds
* Lipopolysaccharide (C00338)
* 1-Phosphatidyl-D-myo-inositol (C01194)
* 1-Phosphatidyl-1D-myo-inositol 3-phosphate (C04549)
* Phosphatidylinositol-3,4,5-trisphosphate (C05981)
* 1-Phosphatidyl-1D-myo-inositol 3,4-bisphosphate (C11554)

Network elements (human)
* Salmonella SopE/E2 to NOD-NFKB signaling pathway (N01112)
* Salmonella SseK1 to TNF-NFKB signaling pathway (N01113)
* Salmonella SseK3 to TNF-NFKB signaling pathway (N01114)
* Salmonella SseL to TNF-NFKB signaling pathway (N01116)
* Salmonella GogB to TNF-NFKB signaling pathway (N01117)
* Salmonella SpvD to TNF-NFKB signaling pathway (N01118)
* Salmonella SptP to RAC/CDC42-PAK-ERK signaling pathway (N01120)
* Salmonella SpvC to ERK signaling pathway (N01121)
* Salmonella PipA/GogA/GtgA to TNF-NFKB signaling pathway (N01122)
* Salmonella AvrA to TNF-NFKB signaling pathway (N01123)
* Salmonella AvrA to beta-catenin signaling pathway (N01124)
* Salmonella AvrA to TNF-JNK signaling pathway (N01125)
* Salmonella SipB to Inflammasome signaling pathway (N01126)
* Salmonella SopE to Inflammasome signaling pathway (N01127)
* Salmonella SopE to RAC signaling pathway (N01128)
* Salmonella SopB to ARNO-ARF-ACTB/G signaling pathway (N01129)
* Salmonella SopB to RhoA signaling pathway (N01130)
* Salmonella SopE/E2 to RhoA signaling pathway (N01131)
* Salmonella SopE/E2 to RhoG signaling pathway (N01132)
* Salmonella SopB to RhoG signaling pathway (N01133)
* Salmonella SopB to CDC42 signaling pathway (N01134)
* Salmonella SopD2 to Rab7-regulated microtubule minus-end directed transport (N01296)
* Salmonella SifA to microtubule plus-end directed transport (N01298)
* Salmonella PipB2 to microtubule plus-end directed transport (N01299)
* Salmonella SifA to Tethering of late endosomes and lysosomes (N01301)
* Salmonella SopB to Early endosomal fusion (N01303)
* Salmonella SopB to ANXA2-S100A10-regulated actin cytoskeleton (N01305)

Diseases
* Typhoid fever (H00111)

Related pathways
* Bacterial secretion system (map03070)
* MAPK signaling pathway (map04010)
* NF-kappa B signaling pathway (map04064)
* Apoptosis (map04210)
* Necroptosis (map04217)
* NOD-like receptor signaling pathway (map04621)

References
* Bernal-Bayard J and Ramos-Morales F. Molecular Mechanisms Used by Salmonella to Evade the Immune System. Curr Issues Mol Biol 25:133-168 (2018) doi:10.21775/cimb.025.133
* Hume PJ et al. Swiss Army Pathogen: The Salmonella Entry Toolkit. Front Cell Infect Microbiol 7:348 (2017) doi:10.3389/fcimb.2017.00348
* Wemyss MA and Pearson JS. Host Cell Death Responses to Non-typhoidal Salmonella Infection. Front Immunol 10:1758 (2019) doi:10.3389/fimmu.2019.01758
* Bierschenk D et al. Salmonella-induced inflammasome activation in humans. Mol Immunol 86:38-43 (2017) doi:10.1016/j.molimm.2016.11.009
* Pinaud L et al. Host Cell Targeting by Enteropathogenic Bacteria T3SS Effectors. Trends Microbiol 26:266-283 (2018) doi:10.1016/j.tim.2018.01.010
* LaRock DL et al. Salmonellae interactions with host processes. Nat Rev Microbiol 13:191-205 (2015) doi:10.1038/nrmicro3420
* Ramsden AE et al. Membrane dynamics and spatial distribution of Salmonella-containing vacuoles. Trends Microbiol 15:516-24 (2007) doi:10.1016/j.tim.2007.10.002
* van der Heijden J and Finlay BB. Type III effector-mediated processes in Salmonella infection. Future Microbiol 7:685-703 (2012) doi:10.2217/fmb.12.49
* Galan JE. Typhoid toxin provides a window into typhoid fever and the biology of Salmonella Typhi. Proc Natl Acad Sci U S A 113:6338-44 (2016) doi:10.1073/pnas.1606335113
* McGhie EJ et al. Salmonella takes control: effector-driven manipulation of the host. Curr Opin Microbiol 12:117-24 (2009) doi:10.1016/j.mib.2008.12.001
* Miao EA et al. Salmonella effectors translocated across the vacuolar membrane interact with the actin cytoskeleton. Mol Microbiol 48:401-15 (2003) doi:10.1046/j.1365-2958.2003.t01-1-03456.x
* Patel JC and Galan JE. Differential activation and function of Rho GTPases during Salmonella-host cell interactions. J Cell Biol 175:453-63 (2006) doi:10.1083/jcb.200605144
* Wasylnka JA et al. Role for myosin II in regulating positioning of Salmonella-containing vacuoles and intracellular replication. Infect Immun 76:2722-35 (2008) doi:10.1128/IAI.00152-08
* Fu Y and Galan JE. A salmonella protein antagonizes Rac-1 and Cdc42 to mediate host-cell recovery after bacterial invasion. Nature 401:293-7 (1999) doi:10.1038/45829
* PubMed ids linked to this entry: 10499590, 12675800, 17074883, 17983751, 18411289, 19157959, 22702524, 25749450, 27222578, 27974148, 28848711, 28875943, 29477730, 31402916
